MNXR198155: melibiose galactohydrolase

Reaction: melibiose + H2O = D-galactose + D-glucose
Mass and charge balanced.
Compounds:
- melibiose (MNXM1103965; chebi:28053), C12H22O11, charge 0, SMILES OC[C@H]1O[C@H](OC[C@H]2OC(O)[C@H](O)[C@@H](O)[C@@H]2O)[C@H](O)[C@@H](O)[C@H]1O
- H2O (WATER; mnx:WATER), H2O, charge 0, SMILES [H]O[H]
- D-galactose (MNXM1108176; chebi:4139), C6H12O6, charge 0, SMILES OC[C@H]1OC(O)[C@H](O)[C@@H](O)[C@H]1O
- D-glucose (MNXM1364061; chebi:4167), C6H12O6, charge 0, SMILES OC[C@H]1OC(O)[C@H](O)[C@@H](O)[C@@H]1O
EC numbers: 3.2.1.20 (alpha-glucosidase); 3.2.1.22 (alpha-galactosidase)

The same reaction in each source database:
- KEGG R01101 (melibiose galactohydrolase): Melibiose + H2O <=> D-Galactose + D-Glucose
- KEGG R06091: Melibiose + H2O <=> D-Galactose + D-Glucose
- MetaCyc ALPHAGALACTOSID-RXN (alpha-D-galactoside galactohydrolase): melibiose + H2O => D-galactopyranose + D-glucopyranose
- Rhea 28663: melibiose + H2O = D-galactose + D-glucose
- SABIO-RK 1363: H2O + Melibiose = D-Glucose + D-Galactose
- ModelSEED rxn00817 (melibiose galactohydrolase; R01101; a-galactosidase (melibiose); alpha-D-Glucoside glucohydrolase; alpha-D-glucoside glucohydrase): H2O + Melibiose = D-Glucose + Galactose
- ModelSEED rxn31367 (alpha-xylosidase, putative; R_R01101_c): H2O + Melibiose = D-Glucose + Galactose
